Pathway figure: An NAD+ salvage pathway important for transcriptional silencing in yeast
Paper: A phylogenetically conserved NAD+-dependent protein deacetylase activity in the Sir2 protein family. Jeffrey S. Smith, et al. Proc Natl Acad Sci U S A. 2000 Jun 6;97(12):6658-6663. PMC18692, F5
Possible Homo sapiens genes, matched automatically to the figure's text: BEX3, TYRP1, SLC17A1

Caption: An NAD+ salvage pathway important for transcriptional silencing in yeast. The diagram indicates the enzymatic steps known to occur in synthesis of NAD+. For the part of the pathway conserved in Salmonella, the names of the relevant genes proposed or known to carry out each step are given in lowercase letters inside the circle, and the relevant yeast ORFs are written in uppercase. NaMN, nicotinic acid mononucleotide; NaAD, desamido NAD+; Nam, nicotinamide; Na, nicotinic acid.
